4-amino-4-deoxy-alpha-L-arabinose undecaprenyl phosphate biosynthesis in Yersinia pestis bv. Antiqua (strain Angola)

Class: Glycolipid biosynthesis

Sub-pathway: 4-amino-4-deoxy-alpha-L-arabinose undecaprenyl phosphate from UDP-4-deoxy-4-formamido-beta-L-arabinose and undecaprenyl phosphate
Step 1 of 2: Undecaprenyl-phosphate 4-deoxy-4-formamido-L-arabinose transferase, gene arnC (YpAngola_A2611), UniProt A9R094, EC 2.4.2.53
  UDP-4-deoxy-4-formamido-beta-L-arabinose + di-trans,octa-cis-undecaprenyl phosphate = 4-deoxy-4-formamido-alpha-L-arabinopyranosyl di-trans,octa-cis-undecaprenyl phosphate + UDP [RHEA:27722]
  Location: Cell inner membrane; Multi-pass membrane protein
  Evidence for the pathway: by sequence model
Step 2 of 2: Probable 4-deoxy-4-formamido-L-arabinose-phosphoundecaprenol deformylase ArnD, gene arnD (YpAngola_A2609), UniProt A9R092, EC 3.5.1.n3
  4-deoxy-4-formamido-alpha-L-arabinopyranosyl di-trans,octa-cis-undecaprenyl phosphate + H2O = 4-amino-4-deoxy-alpha-L-arabinopyranosyl di-trans,octa-cis-undecaprenyl phosphate + formate [RHEA:27734]
  Evidence for the pathway: by sequence model
